VPS41 protein (gene VPS41, UniProt A3KN15, BMDBP02357)

Organism: Bos taurus
Type: enzyme
General function: Involved in microtubule binding
Specific function: Plays a role in vesicle-mediated protein trafficking to lysosomal compartments including the endocytic membrane transport pathways.

Associated metabolites:
Zinc